Polystyrenes
Tegillarca granosa, Comparative Toxicogenomics Database, MeSH D011137

Polystyrenes results in decreased expression of mRNA:
- ACHE, CHRM3, CHUK, DRD3, GABAT, GABRD, MAO, NFKB1, TAB2, TRAF6 (PMID 32806413)

Effects on cell and tissue processes:
- Polystyrenes promotes the reaction [bisphenol A results in increased negative regulation of hemocyte differentiation], in Hemocytes (PMID 32806413)
- Polystyrenes promotes the reaction [bisphenol A results in increased negative regulation of phagocytosis], in Hemocytes (PMID 32806413)
- Polystyrenes promotes the reaction [bisphenol A results in increased neurotransmitter metabolic process], in Hemocytes (PMID 32806413)
- Polystyrenes promotes the reaction [[bisphenol A results in increased neurotransmitter metabolic process] which results in increased abundance of Acetylcholine], in Hemocytes (PMID 32806413)
- Polystyrenes promotes the reaction [[bisphenol A results in increased neurotransmitter metabolic process] which results in increased abundance of Dopamine], in Hemocytes (PMID 32806413)
- Polystyrenes promotes the reaction [[bisphenol A results in increased neurotransmitter metabolic process] which results in increased abundance of gamma-Aminobutyric Acid], in Hemocytes (PMID 32806413)
- Polystyrenes results in increased response to bisphenol A, in Tissues (PMID 32806413)
